OR1S1 (Homo sapiens): relations recorded in Comparative Toxicogenomics Database
Pathway Commons computed the links between genes from records about chemicals. Many just mean that two genes share a chemical or a treatment in the cited papers.

OR1S1 is affected by CGP 52608 [PMID 28238834]; aflatoxin B1 [PMID 27153756]; benzo[a]pyrene [PMID 27901495]; mancozeb [PMID 33396126].
OR1S1 is in a complex with RORA.